MYO3B: pathway-derived functional interactions
Reactome functional interaction network. Organism: Homo sapiens.

MYO3B is acted on by [activation] OTOG, OTOGL, STRC.
MYO3B is functionally linked, without direction, to [same complex] CAPZA1, CAPZA2, CAPZB, CASK, CDH23, CIB2, CLIC5, EPB41L1, EPB41L3, EPS8, EPS8L2, ESPN, ESPNL, EZR, FSCN2, GRXCR1, GRXCR2, GSN, LHFPL5, MPP1, MSN, MYH9, MYO15A, MYO1C, MYO3A, MYO7A, PCDH15, PJVK, PLS1, RDX, RIPOR2, SPTAN1, SPTBN1, TMC1, TMC2, TMIE, TPRN, TRIOBP, TWF1, TWF2, USH1C, USH1G, WHRN, XIRP2.